Causal activity model. Organism: Homo sapiens.

1. chromatin-protein adaptor activity, enabled by ADNP (part of chromatin silencing complex) [sequence similarity: GO_REF:0000024]
   input: CHD4 [GO_REF:0000024]
   occurs in: chromatin [GO_REF:0000024]
   part of: transposable element silencing [GO_REF:0000024]
   directly positively regulates (+) step 4 (CHD4 ATP-dependent chromatin remodeler activity) [sequence similarity: GO_REF:0000024]; step 2 (CHD4 ATP-dependent chromatin remodeler activity) [sequence similarity: GO_REF:0000024]

2. ATP-dependent chromatin remodeler activity, enabled by CHD4 (part of chromatin silencing complex) [sequence similarity: GO_REF:0000024]
   occurs in: chromatin [GO_REF:0000024]
   part of: negative regulation of transcription by RNA polymerase III (part of transposable element silencing) [GO_REF:0000024]
   directly negatively regulates (-) step 3 (transcription factor TFIIIB complex RNA polymerase III general transcription initiation factor activity) [sequence similarity: GO_REF:0000024]

3. RNA polymerase III general transcription initiation factor activity, enabled by transcription factor TFIIIB complex [direct assay: PMID 28743884]
   occurs in: chromatin [PMID 28743884]
   part of: transcription by RNA polymerase III [PMID 28743884]

4. ATP-dependent chromatin remodeler activity, enabled by CHD4 (part of chromatin silencing complex) [sequence similarity: GO_REF:0000024]
   occurs in: chromatin [GO_REF:0000024]
   part of: negative regulation of chromatin looping (part of transposable element silencing) [GO_REF:0000024]
   directly negatively regulates (-) step 5 (CTCF chromatin loop anchoring activity) [sequence similarity: GO_REF:0000024]

5. chromatin loop anchoring activity, enabled by CTCF [direct assay: PMID 19322193]
   occurs in: chromatin [PMID 19322193]
   part of: chromatin organization [PMID 19322193]

Gene products: ADNP, CHD4, CTCF

Model: The ChAHP complex mediates silencing of transposable elements by restricting access of CTCF and transcription factor TFIIIB (Human).